decamethrin
Myzus persicae, Comparative Toxicogenomics Database, MeSH C017180

Interactions in context:
- PARA gene mutant form results in decreased susceptibility to decamethrin (PMID 10469251)
